# CRELD2
Organism: Homo sapiens
Identifier: Q6UXH1
Protein name: Protein disulfide isomerase CRELD2

Regulation collected from pathway and interaction resources:
1. SMAD1 (SMAD family member 1) induces transcription of CRELD2 [ExTRI, NTNU.Curated; PMID 24019898]
2. Binding partners, no direction known: CDKN2A [InnateDB, Lit-BM-17; PMID 21988832]; CDKN2A [InnateDB, Lit-BM-17; PMID 21988832]

Intercellular roles and location: extracellular, intracellular, secreted